Regulator: SLC25A2 (solute carrier family 25 member 2)
Species: Homo sapiens
Database: CollecTRI2
Regulator class: candidate transcription cofactor
Content: signed links from curated resources and from text mining of abstracts (ExTRI2); counts in brackets are statements of an increase or a decrease

Activated targets (1):
- SLC25A15 (solute carrier family 25 member 15): ExTRI2; PMID 12948741
